Organism: Homo sapiens

Regulation collected from pathway and interaction resources:
- Binding partners, no direction known: ATP5MG [HPRD, SPIKE; PMID 17137291, 17145710]; CTAG1B [HPRD, Lit-BM-17, SPIKE; PMID 17137291, 17145710]; ECHDC2 [HPRD, SPIKE; PMID 17137291, 17145710]; GTF2F1 [HPRD, SPIKE; PMID 17137291, 17145710]; H2AZ1 [HPRD, SPIKE; PMID 17137291, 17145710]; MRPL19 [HPRD, SPIKE; PMID 17137291, 17145710]; RUSC2 [HPRD, SPIKE; PMID 17137291, 17145710]

Intercellular roles and location: intracellular, transmembrane

Target: MAGEC1
Identifier: O60732
Protein name: Melanoma-associated antigen C1